iCBG21FR (BioModels MODEL2102050001): G cgb00780
Organism: Corynebacterium glutamicum ATCC 13032
3 reactions and 1 gene.

reaction | equation | compartment | EC | gene rule | PMID
BTS2: Biotin synthase (ala-L producing) | L-Cysteine + Dethiobiotin => L-Alanine + Biotin + 2 H+ | cytosol | - | lcl_NC_006958_1_prot_WP_003861135_1_73 | -
BTS3r: Biotin synthase | 2 Sulfur + Dethiobiotin <=> Biotin + Hydrogen sulfide | cytosol | 2.8.1.6 | lcl_NC_006958_1_prot_WP_003861135_1_73 | -
BTSr: Biotin synthase | Dethiobiotin + Sulfur => Biotin + 2 H+ | cytosol | 2.8.1.6 | lcl_NC_006958_1_prot_WP_003861135_1_73 | -